Pathway figure: Quercetin effectively improves LPS-induced intestinal inflammation, pyroptosis, and disruption of the barrier function through the TLR4/NFKB/NLRP3 signaling pathway in vivo and in vitro
Paper: Quercetin effectively improves LPS-induced intestinal inflammation, pyroptosis, and disruption of the barrier function through the TLR4/NF-κB/NLRP3 signaling pathway in vivo and in vitro. Hui-Xin Zhang, et al. Food Nutr Res. 2022;66:10.29219/fnr.v66.8948. PMC9899048, F7
Possible Homo sapiens genes, matched automatically to the figure's text: IRF6, ATP8A2, TLR4, CD40, ARHGEF7, ASCC1, H3P40, RELA, SYT1, GORASP1, WNK1, NLRP3, STS, PYCARD, NFKB1, IL1A, IL1B, IL18, TJP1

Caption: Cacumen Platycladi and quercetin inhibit the NLRP3 signaling pathway in the gut. A model of the protective effect of Cacumen Platycladi and quercetin in LPS-induced cell inflammation and pyroptosis was hypothesized. LPS results in inflammation and pyroptosis in the intestine of mice. Quercetin found in food and traditional Chinese medicine reduces caspase-1, ASC, and GSDMD by downregulating the TLR4/NF-κB/NLRP3 pathway, and reduces the recruitment of IL-18, IL-1β, and other inflammatory factors. In addition, it upregulates the tight junction protein ZO-1 to enhance the barrier function of the intestinal tract. Thus, quercetin protects against LPS-induced cell pyroptosis and death through this mechanism.
